pararosaniline
Rattus norvegicus, Comparative Toxicogenomics Database, MeSH C005409

Effects on cell and tissue processes:
- pararosaniline results in increased positive regulation of cell death, in Pituitary Gland, Cell Line, Tumor (PMID 31566444)
